MNXR171368: reaction in the MetaNetX namespace

Reaction: L-cysteinyl-[protein] (MNXM1089926) + octadecanoyl-CoA (MNXM1104352) = S-octadecanoyl-L-cysteinyl-[protein] (MNXM1091073) + CoA (MNXM727276)
Not balanced or not checked.
Compounds:
- L-cysteinyl-[protein] (MNXM1089926; rheaG:10131)
- octadecanoyl-CoA (MNXM1104352; chebi:57394), C39H66N7O17P3S, charge -4, SMILES CCCCCCCCCCCCCCCCCC(=O)SCCNC(=O)CCNC(=O)[C@H](O)C(C)(C)COP(=O)([O-])OP(=O)([O-])OC[C@H]1O[C@@H](N2C=NC3=C2N=CN=C3N)[C@H](O)[C@@H]1OP(=O)([O-])[O-]
- S-octadecanoyl-L-cysteinyl-[protein] (MNXM1091073; rheaG:15434)
- CoA (MNXM727276; chebi:57287), C21H32N7O16P3S, charge -4, SMILES CC(C)(COP(=O)([O-])OP(=O)([O-])OC[C@H]1O[C@@H](N2C=NC3=C2N=CN=C3N)[C@H](O)[C@@H]1OP(=O)([O-])[O-])[C@@H](O)C(=O)NCCC(=O)NCCS

The same reaction in each source database:
- Rhea 59740: L-cysteinyl-[protein] + octadecanoyl-CoA = S-octadecanoyl-L-cysteinyl-[protein] + CoA
